LRRC8B
Organism: Homo sapiens
Protein name: Volume-regulated anion channel subunit LRRC8B

Ligands in cell-cell communication lists:
- Arachidonic acid: listed by MEBOCOST; metabolite channel